MSX2 (Homo sapiens): relations recorded in PhosphoSitePlus

MSX2 has its phosphorylation controlled by PRKCB [PMID 22633971].